Curated chemical-gene interactions, Comparative Toxicogenomics Database
Organism: Capra hircus

The compound results in decreased activity of protein:
- BCHE (PMID 4631366)

Compound: Isoflurophate (MeSH D007531)
